One subsystem of Casini2022 - Methanothermobacter marburgensis Marburg (BioModels MODEL2211290003), a genome-scale metabolic model of Methanothermobacter marburgensis str. Marburg: 2 reactions and 6 genes.

1. MoeA: molybdopterin molybdotransferase, EC 2.10.1.1
   Adenylated molybdopterin + Molybdate ion, MoO42-_c + Intracellular proton, H+_c => Molybdoenzyme molybdenum cofactor + AMP + H2O  (cytosol)
   Genes: (ISG34_06845 or ISG34_08665) and ISG34_00775
   KEGG R09735

2. MobA: molybdenum cofactor guanylyltransferase, EC 2.7.7.77
   Molybdoenzyme molybdenum cofactor + Guanosine 5'-triphosphate => Guanylyl molybdenum cofactor, Molybdopterin guanine dinucleotide + Diphosphate  (cytosol)
   Genes: (ISG34_02950 or ISG34_04525) and ISG34_00670
   KEGG R11581

Genes: ISG34_06845, ISG34_08665, ISG34_00775, ISG34_02950, ISG34_04525, ISG34_00670

Subsystem: Methanogenesis: Molybdenum cofactor biosynthesis